Relations of Homo sapiens SRY in Comparative Toxicogenomics Database, through Pathway Commons

SRY is affected by FR900359 [PMID 37730182]; Lactic Acid [PMID 30851411]; N-benzyloxycarbonyl-L-leucyl-L-leucyl-L-leucinal [PMID 27576690]; arsenite(3-) [PMID 23974009]; benzo[a]pyrene [PMID 27901495]; cadmium atom [PMID 35301059]; cadmium sulfate [PMID 18654764]; carmustine [PMID 15980968]; cobalt dichloride [PMID 18654764]; cyclosporin A [PMID 25562108]; lead(II) chloride [PMID 18654764]; progesterone [PMID 18037150]; urethane [PMID 28818685].